Reaction: L-aspartate:2-oxoglutarate aminotransferase
KEGG reaction R00355

## Equation
L-Aspartate + 2-Oxoglutarate <=> Oxaloacetate + L-Glutamate

## Compounds
- L-Glutamate (C00025, C5H9NO4)
- 2-Oxoglutarate (C00026, C5H6O5)
- Oxaloacetate (C00036, C4H4O5)
- L-Aspartate (C00049, C4H7NO4)

## Substrate-product pairs
- L-Glutamate / 2-Oxoglutarate (RC00006)
- Oxaloacetate / L-Aspartate (RC00006)

## Pathways
- Arginine biosynthesis (map00220)
- Alanine, aspartate and glutamate metabolism (map00250)
- Carbon fixation by Calvin cycle (map00710)
- Metabolic pathways (map01100)
- Biosynthesis of secondary metabolites (map01110)
- Microbial metabolism in diverse environments (map01120)
- Carbon metabolism (map01200)
- 2-Oxocarboxylic acid metabolism (map01210)
- Biosynthesis of amino acids (map01230)

## Modules
- C4-dicarboxylic acid cycle, phosphoenolpyruvate carboxykinase type (M00170)
- C4-dicarboxylic acid cycle, NAD - malic enzyme type (M00171)

## Enzymes
- aspartate transaminase (EC 2.6.1.1)

## Orthologs
- aspartate aminotransferase, chloroplastic (ASP5, K00811): Arabidopsis ASP5
- aspartate aminotransferase (aspB, K00812)
- aspartate aminotransferase (aspC, K00813): E. coli aspC
- aspartate aminotransferase (yhdR, K11358)
- aspartate aminotransferase, cytoplasmic (GOT1, AAT2, K14454): human GOT1L1, GOT1; budding yeast AAT2; Arabidopsis ASP4, ASP3, ASP2
- aspartate aminotransferase, mitochondrial (GOT2, K14455): human GOT2; budding yeast AAT1; Arabidopsis ASP1

## Cross-references
- RHEA: 21827
